Kinetic measurements of one enzymatic reaction
Thermus thermophilus: isocitrate dehydrogenase (NADP+) (EC 1.1.1.42).
  forward direction; recombinant; pH 8, 60 °C; concentration(Homoisocitrate) 2.5e-05 to 0.005 M, kcat/Km(Homoisocitrate) 4.4e+04 M^-1 s^-1, Km(Homoisocitrate) 0.000114 ± 2e-06 M, concentration(NAD+) 0.001 M, kcat 5 s^-1
Thermus thermophilus: homoisocitrate dehydrogenase (EC 1.1.1.87).
  forward direction; recombinant; pH 8, 60 °C; concentration(Homoisocitrate) 2.5e-05 to 0.005 M, kcat 171 ± 8 s^-1, concentration(NAD+) 0.001 M, kcat/Km(Homoisocitrate) 2.3e+04 M^-1 s^-1, Km(Homoisocitrate) 0.007486 ± 0.0005 M

Reaction: NAD+ + Homoisocitrate <-> NADH + H+ + CO2 + 2-Oxoadipate (SABIO-RK)